Pathway figure: SP/SA is involved in Hebbian long-term potentiation
Paper: Synaptopodin: a key regulator of Hebbian plasticity. Pei You Wu, et al. Front Cell Neurosci. 2024;18(NA). PMC11576213, F1
Text mining of the figure suggests these Homo sapiens genes: CAMK2G, CAMK2B, CAMK2A, CAMK2D, ITPR1, ITPR3, DLG4, GRIN1, GRIN2A, GRIN2B, GRIN2C, GRIN2D, GRIN3A, GRIN3B

Caption: SP/SA is involved in Hebbian long-term potentiation. Presence of SP/SA in spines enables the release of Ca2+ from RYR and NMDAR, allowing for the build-up of high [Ca2+] in spines to activate CAMKII during NMDAR-LTP and t-LTP. Subsequent phosphorylation of AMPAR by CAMKII initiates AMPAR surface insertion (signaling pathway shown in black arrow). CAMKII can equally activate signaling pathways to induce the long-lasting form of LTP (l-LTP) through ribosome-mediated local de novo protein synthesis in WT, as ribosomes are associated with SA (signaling pathway shown in brown arrow). In SPKO, NMDAR-LTP and t-LTP are impaired as SA is absent in spines. Lack of SA causes insufficient release of Ca2+ in spines to activate CaMKII. Loss of SA also lead to removal of ribosome from spines, disabling local protein synthesis for l-LTP
